Regulon: DtxR regulon
Organism: Dorea longicatena DSM 13814
Source: RegPrecise 3
Regulator type: Transcription factor
Regulation mode: repressor
Size: 6 genes in 1 operons
Method: comparative genomics reconstruction; positions are relative to the first gene's start codon
Biological process: Metal homeostasis
Effector: New effector
Regulator family: DtxR
Regulator locus tag: DORLON_00214
Regulog: DtxR - Clostridia-3

Regulated operons:
Operon PF09605-COG0619-COG1123-COG1132-COG2274-dtxR
  Site: GGTTAGAACACTCTAACC at -60 (score 5.7)
  PF09605 (DORLON_00209): Hypothetical bacterial integral membrane protein (Trep_Strep)
  COG0619 (DORLON_00210): ABC-type cobalt transport system, permease component CbiQ and related transporters
  COG1123 (DORLON_00211): ATPase components of various ABC-type transport systems, contain duplicated ATPase
  COG1132 (DORLON_00212): ABC-type multidrug transport system, ATPase and permease components
  COG2274 (DORLON_00213): ABC-type bacteriocin/lantibiotic exporters, contain an N-terminal double-glycine peptidase domain
  dtxR (DORLON_00214): Putative metal-dependent transcriptional regulator, DtxR family
